# (S)-Autumnaline
KEGG compound C16707
Also called: Autumnaline

[Properties]
  Formula: C21H27NO5
  Exact mass: 373.1889
  Mol weight: 373.44

[Reactions]
  Dopamine + 4-Hydroxydihydrocinnamaldehyde <=> (S)-Autumnaline (R08447)
  (S)-Autumnaline + NADPH + Oxygen + H+ <=> Isoandrocymbine + NADP+ + 2 H2O (R08448, EC 1.14.21.-)
  (S)-Autumnaline <=> Floramultine (R08454)

[Pathways]
  Isoquinoline alkaloid biosynthesis (map00950)
  Biosynthesis of alkaloids derived from shikimate pathway (map01063)
  Biosynthesis of secondary metabolites (map01110)

[Classification]
  Phytochemical compounds > Alkaloids > Alkaloids derived from tyrosine > Isoquinoline alkaloids

[Cross-references]
  CAS: 23068-65-7
  PubChem: 96023231
  ChEBI: 80672
  J-GLOBAL: J16.287F
